Organomercury: biotransformation pathway (enviPath, community package)

Mercury is a highly toxic heavy metal (ToxFAQs: Mercury). Its toxicity can result from three different forms of it, elemental (Hg0), mercuric ion (Hg2+), or organic mercury compounds. It can be absorbed through respiratory tract, skin, or digestive tract, and give rise to poisoning. Mercury toxicity is related to its affinity to form tight coordinate bonds with sulfhydryl groups diffusely disrupting enzyme systems in multiple organs such as brain, kidney, and lung. While mercury poisoning is still seen in some occupations, recently there has been much concern over the potential health hazards brought about by the contamination of many ecosystems. Different forms of mercury in the environment can be interconverted. Methylmercury may be formed in water and soil and accumulated in fish, which could cause mercury poisoning after ingestion. Phenylmercuric acetate has been used as a pesticide, herbicide, fungicide, disinfectant and a preservative in cosmetics. Methylmercury chloride has been used as a fungicide. Some bacteria are resistant to inorganic mercury salts and organomercurials including the above two compounds because they contain two enzymes for mercury conversion. Organomercurial lyase cleaves the C-Hg bond and releases Hg(II) in addition to the respective organic compound ([http://www.ncbi.nlm.nih.gov/pubmed/3542021|Begley et al., 1986]). Mercuric reductase reduces Hg(II) to Hg0, which is less reactive and toxic, and easily volatilizes from the medium ([http://www.ncbi.nlm.nih.gov/pubmed/2067577|Schiering et al., 1991]). In the reactions shown in the graphical pathway map, thiolates act as ligands to the mercury. This reflects observations that cellular thiols act to coordinate mercury during biological mercury transport and are likely going on and coming off the surface of the enzymes organomercurial lyase and mercuric reductase, respectively.

Transformation steps:
1. Mercury (II) ([Hg+2]) => Methylmercury chloride (C[Hg]Cl)
2. Mercury (II) ([Hg+2]) => Mercury ([Hg])
3. Phenylmercury acetate (CC(=O)O[Hg]C1=CC=CC=C1) => Benzene (C1=CC=CC=C1)